Pathway figure: Comparative genomics analysis of the companion mechanisms of Bacillus thuringiensis Bc601 and Bacillus endophyticus Hbe603 in bacterial consortium
Paper: Comparative genomics analysis of the companion mechanisms of Bacillus thuringiensis Bc601 and Bacillus endophyticus Hbe603 in bacterial consortium. Nan Jia, et al. Sci Rep. 2016;6:28794. PMC4926094, F3

Caption: . Comparative analysis of the mainly different pathway related to TCA cycle between B. endophyticus Hbe603 and B. thuringiensis Bc601.
